Nlgn1
Organism: Rattus norvegicus
Protein name: Neuroligin-1

Receptors in cell-cell communication lists:
- Nrxn1 (Neurexin-1): listed by ConnectomeDB2025; PMID 14522992, 16242404, 8576240
- Nrxn2 (Neurexin-2): listed by ConnectomeDB2025; PMID 7736595, 8576240
- Nrxn3 (Neurexin-3): listed by ConnectomeDB2025; PMID 8576240